OptFlux repository model iYali4: Oxidative phosphorylation
Organism: Yarrowia lipolytica CLIB122
10 reactions and 42 genes.

1. inorganic diphosphatase (568), EC 3.6.1.1
   H2O_H2O + diphosphate_H4O7P2 → H+_p+1 + 2 phosphate_H3O4P  (cytoplasm)
   Genes: YALI0C11803g or YALI0F13541g

2. ATP synthase (226), EC 3.6.3.14
   4 H+_p+1 [cytoplasm] + phosphate_H3O4P [mitochondrion] + ADP_C10H15N5O10P2 [mitochondrion] → H2O_H2O [mitochondrion] + 3 H+_p+1 [mitochondrion] + ATP_C10H16N5O13P3 [mitochondrion]
   Genes: (NP_075432 and NP_075433 and NP_075437 and YALI0F03179g and YALI0F02893g and YALI0D22022g and YALI0D12584g and YALI0D11814g and YALI0B06831g and YALI0F04774g and YALI0B03982g and YALI0D17490g and YALI0F20306g and YALI0E32164g) or (YALI0B21527g)

3. inorganic diphosphatase (569), EC 3.6.1.1
   H2O_H2O + diphosphate_H4O7P2 → H+_p+1 + 2 phosphate_H3O4P  (mitochondrion)
   Genes: YALI0C11803g or YALI0F13541g

4. ferrocytochrome-c:oxygen oxidoreductase (438), EC 1.9.3.1
   4 ferrocytochrome c [mitochondrion] + 2 H+_p+1 [mitochondrion] + oxygen_O2 [mitochondrion] → 4 ferricytochrome c [mitochondrion] + 2 H+_p+1 [cytoplasm] + 2 H2O_H2O [mitochondrion]
   Genes: YALI0D18568g and NP_075438 and NP_075434 and YALI0F04114g and YALI0E19723g and YALI0F03201g and YALI0E10144g and YALI0E16709g and YALI0F04103g and YALI0E12628g and YALI0D09273g and YALI0F03567g

5. NADH dehydrogenase, cytosolic/mitochondrial (770), EC 1.6.5.9
   H+_p+1 [cytoplasm] + NADH_C21H29N7O14P2 [cytoplasm] + ubiquinone-6_C39H58O4 [mitochondrion] → NAD_C21H27N7O14P2 [cytoplasm] + ubiquinol-6_C39H60O4 [mitochondrion]
   Genes: YALI0F25135g

6. ferrocytochrome-c:oxygen oxidoreductase (439), EC 1.10.2.2
   2 ferricytochrome c [mitochondrion] + 1.5 H+_p+1 [mitochondrion] + ubiquinol-6_C39H60O4 [mitochondrion] → 2 ferrocytochrome c [mitochondrion] + 1.5 H+_p+1 [cytoplasm] + ubiquinone-6_C39H58O4 [mitochondrion]
   Genes: NP_075443 and YALI0A14806g and YALI0E34037g and YALI0A02915g and YALI0F24673g and YALI0B01540g and YALI0C12210g and YALI0F01771g and YALI0A17468g and YALI0F08613g and YALI0D09273g

7. ferrocytochrome-c:hydrogen-peroxide oxidoreductase (437), EC 1.11.1.5
   2 ferrocytochrome c + hydrogen peroxide_H2O2 → 2 ferricytochrome c + 2 H2O_H2O  (mitochondrion)
   Genes: YALI0D09273g and YALI0F20504g

8. NADH:ubiquinone oxidoreductase (773), EC 1.6.5.9
   H+_p+1 + NADH_C21H29N7O14P2 + ubiquinone-6_C39H58O4 → NAD_C21H27N7O14P2 + ubiquinol-6_C39H60O4  (mitochondrion)
   Genes: YALI0F25135g Closed in the default model.

9. NADH dehydrogenase (complex I) (yli0029), EC 1.6.5.3
   5 H+_p+1 [mitochondrion] + NADH_C21H29N7O14P2 [mitochondrion] + ubiquinone-6_C39H58O4 [mitochondrion] → 4 H+_p+1 [cytoplasm] + NAD_C21H27N7O14P2 [mitochondrion] + ubiquinol-6_C39H60O4 [mitochondrion]

10. FAD:ubiquinone oxidoreductase (yli0053), EC 1.3.8.6
   ubiquinone-6_C39H58O4 + FADH2_C27H35N9O15P2 → ubiquinol-6_C39H60O4 + FAD_C27H33N9O15P2  (mitochondrion)
   Genes: YALI0F23749g

Genes: NP_075432, NP_075433, NP_075437, YALI0F03179g, YALI0F02893g, YALI0D22022g, YALI0D12584g, YALI0D11814g, YALI0B06831g, YALI0F04774g, YALI0B03982g, YALI0D17490g, YALI0F20306g, YALI0E32164g, YALI0B21527g, YALI0D09273g, YALI0F20504g, YALI0D18568g, NP_075438, NP_075434, YALI0F04114g, YALI0E19723g, YALI0F03201g, YALI0E10144g, YALI0E16709g, YALI0F04103g, YALI0E12628g, YALI0F03567g, NP_075443, YALI0A14806g, YALI0E34037g, YALI0A02915g, YALI0F24673g, YALI0B01540g, YALI0C12210g, YALI0F01771g, YALI0A17468g, YALI0F08613g, YALI0C11803g, YALI0F13541g, YALI0F25135g, YALI0F23749g